Pathway: oxidative phosphorylation
Organism: Eulemur fulvus fulvus (Brown lemur)

Class: Energy metabolism

Member: Cytochrome c oxidase subunit 5A, mitochondrial, gene COX5A, UniProt B0VYY4
  Location: Mitochondrion inner membrane; Peripheral membrane protein; Matrix side
  Function: Component of the cytochrome c oxidase, the last enzyme in the mitochondrial electron transport chain which drives oxidative phosphorylation. The respiratory chain contains 3 multisubunit complexes succinate dehydrogenase (complex II, CII), ubiquinol-cytochrome c oxidoreductase (cytochrome b-c1 complex, complex III, CIII) and cytochrome c oxidase (complex IV, CIV), that cooperate to transfer electrons derived from NADH and succinate to molecular oxygen, creating an electrochemical gradient over the inner membrane that drives transmembrane transport and the ATP synthase. Cytochrome c oxidase is the component of the respiratory chain that catalyzes the reduction of oxygen to water. Electrons originating from reduced cytochrome c in the intermembrane space (IMS) are transferred via the dinuclear copper A center (CU(A)) of subunit 2 and heme A of subunit 1 to the active site in subunit 1, a binuclear center (BNC) formed by heme A3 and copper B (CU(B)). The BNC reduces molecular oxygen to 2 water molecules using 4 electrons from cytochrome c in the IMS and 4 protons from the mitochondrial matrix.
  Evidence for the pathway: by similarity
Member: Cytochrome c oxidase subunit 8A, mitochondrial, gene COX8A, UniProt Q863G1
  Location: Mitochondrion inner membrane; Single-pass membrane protein
  Function: Component of the cytochrome c oxidase, the last enzyme in the mitochondrial electron transport chain which drives oxidative phosphorylation. The respiratory chain contains 3 multisubunit complexes succinate dehydrogenase (complex II, CII), ubiquinol-cytochrome c oxidoreductase (cytochrome b-c1 complex, complex III, CIII) and cytochrome c oxidase (complex IV, CIV), that cooperate to transfer electrons derived from NADH and succinate to molecular oxygen, creating an electrochemical gradient over the inner membrane that drives transmembrane transport and the ATP synthase. Cytochrome c oxidase is the component of the respiratory chain that catalyzes the reduction of oxygen to water. Electrons originating from reduced cytochrome c in the intermembrane space (IMS) are transferred via the dinuclear copper A center (CU(A)) of subunit 2 and heme A of subunit 1 to the active site in subunit 1, a binuclear center (BNC) formed by heme A3 and copper B (CU(B)). The BNC reduces molecular oxygen to 2 water molecules using 4 electrons from cytochrome c in the IMS and 4 protons from the mitochondrial matrix.
  Evidence for the pathway: by similarity
Member: Cytochrome c oxidase subunit 8B, mitochondrial, gene COX8B, UniProt Q863F8
  Location: Mitochondrion inner membrane; Single-pass membrane protein
  Function: Component of the cytochrome c oxidase, the last enzyme in the mitochondrial electron transport chain which drives oxidative phosphorylation. The respiratory chain contains 3 multisubunit complexes succinate dehydrogenase (complex II, CII), ubiquinol-cytochrome c oxidoreductase (cytochrome b-c1 complex, complex III, CIII) and cytochrome c oxidase (complex IV, CIV), that cooperate to transfer electrons derived from NADH and succinate to molecular oxygen, creating an electrochemical gradient over the inner membrane that drives transmembrane transport and the ATP synthase. Cytochrome c oxidase is the component of the respiratory chain that catalyzes the reduction of oxygen to water. Electrons originating from reduced cytochrome c in the intermembrane space (IMS) are transferred via the dinuclear copper A center (CU(A)) of subunit 2 and heme A of subunit 1 to the active site in subunit 1, a binuclear center (BNC) formed by heme A3 and copper B (CU(B)). The BNC reduces molecular oxygen to 2 water molecules using 4 electrons from cytochrome c in the IMS and 4 protons from the mitochondrial matrix.
  Evidence for the pathway: by similarity
Member: Cytochrome c oxidase subunit 8C, mitochondrial, gene COX8C, UniProt Q7YRF4
  Location: Mitochondrion inner membrane; Single-pass membrane protein
  Function: Component of the cytochrome c oxidase, the last enzyme in the mitochondrial electron transport chain which drives oxidative phosphorylation. The respiratory chain contains 3 multisubunit complexes succinate dehydrogenase (complex II, CII), ubiquinol-cytochrome c oxidoreductase (cytochrome b-c1 complex, complex III, CIII) and cytochrome c oxidase (complex IV, CIV), that cooperate to transfer electrons derived from NADH and succinate to molecular oxygen, creating an electrochemical gradient over the inner membrane that drives transmembrane transport and the ATP synthase. Cytochrome c oxidase is the component of the respiratory chain that catalyzes the reduction of oxygen to water. Electrons originating from reduced cytochrome c in the intermembrane space (IMS) are transferred via the dinuclear copper A center (CU(A)) of subunit 2 and heme A of subunit 1 to the active site in subunit 1, a binuclear center (BNC) formed by heme A3 and copper B (CU(B)). The BNC reduces molecular oxygen to 2 water molecules using 4 electrons from cytochrome c in the IMS and 4 protons from the mitochondrial matrix.
  Evidence for the pathway: by similarity
